Reaction: 1-(9Z-octadecenoyl)-2-(7Z,10Z,13Z-hexadecatrienoyl)-3-beta-D-galactosyl-sn-glycerol [side 1] = 1-(9Z-octadecenoyl)-2-(7Z,10Z,13Z-hexadecatrienoyl)-3-beta-D-galactosyl-sn-glycerol [side 2]
Mass and charge balanced. Transport between compartments.
Compounds:
- 1-(9Z-octadecenoyl)-2-(7Z,10Z,13Z-hexadecatrienoyl)-3-beta-D-galactosyl-sn-glycerol (MNXM9559; chebi:136794), C43H74O10, charge 0, SMILES CC/C=C\C/C=C\C/C=C\CCCCCC(=O)O[C@H](COC(=O)CCCCCCC/C=C\CCCCCCCC)CO[C@@H]1O[C@H](CO)[C@H](O)[C@H](O)[C@H]1O

The same reaction in each source database:
- ModelSEED: 1-(9Z-octadecenoyl)-2-(7Z,10Z,13Z-hexadecatrienoyl)-3-O-beta-D-galactosyl-sn-glycerol [inside] = 1-(9Z-octadecenoyl)-2-(7Z,10Z,13Z-hexadecatrienoyl)-3-O-beta-D-galactosyl-sn-glycerol [outside]

Names: TR_met651_c_p; TR_met651_c_r

Source identifiers: ModelSEED rxn32563, ModelSEED rxn32565
MetaNetX MNXR180186
